Organism: Homo sapiens
Source: DisGeNet, disease

Members (61):
ABCB6, ACTB, ACTG1, AHI1, ALDH1A3, ALDH7A1, ARL13B, B3GALT1, BMP4, BMP7, C12orf57, CC2D2A, CEP290, CEP41, CHD7, CLDN19, FOXE3, GDF3, GDF6, HCCS, HMGB3, HMX1, IGBP1, INPP5E, KIF7, LAMB1, LRP2, MAB21L2, MAF, NAA10, NPHP1, OFD1, OTX2, PAX2, PAX6, PIGL, PORCN, PUF60, RARB, RBP4, RPGRIP1L, SALL2, SALL4, SHH, SIX3, SIX6, SMO, SOX2, STRA6, TCTN1
TCTN2, TCTN3, TENM3, TFAP2A, TMEM138, TMEM216, TMEM231, TMEM237, TMEM67, VSX2, YAP1

Category: Congenital ocular coloboma (disorder)